STAT5B: innate immunity interactions
Curated in InnateDB. Organism: Homo sapiens.

- STAT5B physically associates with DIDO1 gene (physical association; DIDO1 DNA). chromatin immunoprecipitation array, CD4-positive, alpha-beta T cell, peripheral blood, PMID 24497979
- STAT5B physically associates with DOCK8 gene (physical association; DOCK8 DNA). chromatin immunoprecipitation array, CD4-positive, alpha-beta T cell, peripheral blood, PMID 24497979
- STAT5B physically associates with FOSL2 gene (physical association; FOSL2 DNA). chromatin immunoprecipitation assay, T cell, peripheral blood mononuclear cell, PMID 24587342
- STAT5B physically associates with FOXP3 gene (physical association; FOXP3 DNA). chromatin immunoprecipitation array, CD4-positive, alpha-beta T cell, peripheral blood, PMID 24497979
- STAT5B physically associates with IL2RA gene (physical association; IL2RA DNA). chromatin immunoprecipitation array, CD4-positive, alpha-beta T cell, peripheral blood, PMID 24497979
- STAT5B physically associates with Il4R promoter (physical association; IL4R DNA). chromatin immunoprecipitation assay, T cell, peripheral blood, PMID 18820682
- STAT5B physically associates with Il4ra promoter (physical association; Il4ra DNA). electrophoretic mobility supershift assay, T cell, peripheral blood, PMID 18820682
- STAT5B physically associates with LNPEP gene (physical association; LNPEP DNA). chromatin immunoprecipitation array, CD4-positive, alpha-beta T cell, peripheral blood, PMID 24497979
- STAT5B physically associates with MAF promoter (physical association; MAF DNA). chromatin immunoprecipitation assay, CD4-positive, alpha-beta T cell, peripheral blood mononuclear cell, PMID 21876034
- STAT5B physically associates with PTGER1 gene (physical association; PTGER1 DNA). chromatin immunoprecipitation array, CD4-positive, alpha-beta T cell, peripheral blood, PMID 24497979
- STAT5B physically associates with SKAP1 gene (physical association; SKAP1 DNA). chromatin immunoprecipitation array, CD4-positive, alpha-beta T cell, peripheral blood, PMID 24497979
- STAT5B physically associates with SNX9 gene (physical association; SNX9 DNA). chromatin immunoprecipitation array, CD4-positive, alpha-beta T cell, peripheral blood, PMID 24497979
- STAT5B physically associates with TNFSF10 gene (physical association; TNFSF10 DNA). chromatin immunoprecipitation array, CD4-positive, alpha-beta T cell, peripheral blood, PMID 24497979
- STAT5B physically associates with UGCG gene (physical association; UGCG DNA). chromatin immunoprecipitation array, CD4-positive, alpha-beta T cell, peripheral blood, PMID 24497979